Relations of Homo sapiens SRD5A1 in HumanCyc, through Pathway Commons
The pairs below are inferred automatically from reactions and complexes. Any citations are for those, not for the pair itself.

SRD5A1 catalyses a step that follows the step catalysed by AKR1D1; HSD11B1 [PMID 23685396, 23856005]; HSD11B2 [PMID 23685396, 23856005]; HSD17B2 [PMID 2339109, 8099587, 11940569, 23685396, 23856005]; HSD3B1 [PMID 1401999, 1673569, 1920284, 2066113, 2082186, 2139411 and 10 more]; HSD3B2 [PMID 1363812, 1741954, 1944309, 2339109, 2770297, 12205101 and 2 more].
SRD5A1 catalyses a step that precedes the step catalysed by DHRS9 [PMID 2339109, 11294878]; HSD11B2 [PMID 23685396, 23856005]; HSD17B2 [PMID 2339109, 11940569]; HSD17B3 [PMID 23856005]; RDH16 [PMID 2339109, 9677409].
SRD5A1 controls consumption of 11-oxotestosterone [PMID 23856005]; 11beta-hydroxyandrost-4-ene-3,17-dione [PMID 23685396]; 11beta-hydroxytestosterone [PMID 23856005]; 3-oxo-Delta(4) steroid; adrenosterone [PMID 23856005]; cholest-4-en-3-one; cortisone.
SRD5A1 controls production of 3-oxo-5alpha-steroid; 4,5alpha-dihydrocortisone; 5alpha-cholestan-3-one.